Caption: The suggested reaction scheme for converting tryptophan to indigo. The pathway uses three enzymes: tryptophanase (TRPase), flavin monooxygenase (FMO), and formate dehydrogenase (FDH)
Paper: Tryptophanase Mining and Characterization toward the
Biological Production of Indole Derivatives. Ruben M. de Boer, et al. ACS Omega. 2026 Feb 25;11(9). PMC12980246, F2
Pathway figure: Suggested reaction scheme for converting tryptophan to indigo
